# compound 35 [PMID: 41114343]
Type: synthetic organic

Targets:
apelin receptor [APLNR] (agonist; pEC50 8.0; human; PMID 41114538)
apelin receptor [APLNR] (agonist; pEC50 6.5; human; PMID 41114538)